# MEIS1 (Meis homeobox 1)

Organism: Homo sapiens
Source: CollecTRI2
Regulator class: DNA-binding transcription factor
Content: signed links from curated resources and from text mining of abstracts (ExTRI2); counts in brackets are statements of an increase or a decrease

Activated targets (36):
- CCL18 (C-C motif chemokine ligand 18): ExTRI2; PMID 29802738
- CCL5 (C-C motif chemokine ligand 5): ExTRI2; PMID 29802738
- CD34 (CD34 molecule): ExTRI2 (2 up, 0 down); PMID 15755900, 16648484
- CDKN1A (cyclin dependent kinase inhibitor 1A): ExTRI2, NTNU Curated (3 up, 0 down); PMID 11040212, 23594737, 34542289
- CDKN2A (cyclin dependent kinase inhibitor 2A): ExTRI2; PMID 23594737
- CDKN2B (cyclin dependent kinase inhibitor 2B): ExTRI2; PMID 23594737
- CXCL1 (C-X-C motif chemokine ligand 1): ExTRI2; PMID 29802738
- CXCL8 (C-X-C motif chemokine ligand 8): ExTRI2; PMID 29802738
- EDNRA (endothelin receptor type A): ExTRI2; PMID 30384975
- EGF (epidermal growth factor): ExTRI2; PMID 31090196
- EPAS1 (endothelial PAS domain protein 1): ExTRI2; PMID 28745213, 22995899, 32409701
- FLT3 (fms related receptor tyrosine kinase 3): ExTRI2, NTNU Curated, Pavlidis2021 (13 up, 0 down); PMID 16648484, 18375036, 15755900, 25911551, 16861351, 17202314, 36005562, 32589720 and 1 more
- FOXN4 (forkhead box N4): ExTRI2, NTNU Curated (2 up, 0 down); PMID 24244849
- GFI1 (growth factor independent 1 transcriptional repressor): ExTRI2, NTNU Curated (2 up, 0 down); PMID 20516218, 33473327
- HIF1A (hypoxia inducible factor 1 subunit alpha): ExTRI2, GEREDB (4 up, 0 down); PMID 20804973, 26221532, 28745213, 22995899, 34542289, 32409701
- IL10 (interleukin 10): CytReg (2 up, 0 down); PMID 18093541
- IRX3 (iroquois homeobox 3): ExTRI2; PMID 36233173
- KRT19 (keratin 19): ExTRI2, NTNU Curated, Pavlidis2021 (3 up, 0 down); PMID 20808819
- LIN28A (lin-28 RNA binding posttranscriptional regulator A): ExTRI2; PMID 23079661
- MYB (MYB proto-oncogene, transcription factor): ExTRI2, GEREDB (4 up, 0 down); PMID 20093773, 22829978, 27607579, 16507773, 17202314
- MYC (MYC proto-oncogene, bHLH transcription factor): ExTRI2, GEREDB, NTNU Curated (3 up, 0 down); PMID 18216175, 35546301, 23079661
- PAX6 (paired box 6): ExTRI2, Pavlidis2021 (2 up, 0 down); PMID 12183364, 36413568, 27918583
- PCBP2 (poly(rC) binding protein 2): ExTRI2; PMID 26597775
- PF4 (platelet factor 4): ExTRI2, TRRUST, GEREDB, NTNU Curated (5 up, 0 down); PMID 12609849, 12732210, 15187018
- PPBP (pro-platelet basic protein): ExTRI2; PMID 29802738
- PTCH1 (patched 1): Pavlidis2021; PMID 24496080
- RUNX1 (RUNX family transcription factor 1): ExTRI2 (2 up, 0 down); PMID 37500618
- SCN5A (sodium voltage-gated channel alpha subunit 5): ExTRI2 (2 up, 0 down); PMID 35777912
- SNORD3A (small nucleolar RNA, C/D box 3A): ExTRI2; PMID 32382150
- SOX3 (SRY-box transcription factor 3): ExTRI2, TRRUST, GEREDB, NTNU Curated, Pavlidis2021 (6 up, 0 down); PMID 19799567, 22293114
- SYK (spleen associated tyrosine kinase): ExTRI2 (2 up, 0 down); PMID 28399410
- SYTL1 (synaptotagmin like 1): ExTRI2 (2 up, 0 down); PMID 27018596
- TH (tyrosine hydroxylase): ExTRI2; PMID 32910473
- TRIB2 (tribbles pseudokinase 2): ExTRI2; PMID 18375036, 25911551
- TWIST1 (twist family bHLH transcription factor 1): ExTRI2 (2 up, 0 down); PMID 31090196, 9525891
- UMPS (uridine monophosphate synthetase): ExTRI2; PMID 32382150

Repressed targets (26):
- CCND1 (cyclin D1): ExTRI2, GEREDB, NTNU Curated; PMID 18216175, 28270206
- BCL2 (BCL2 apoptosis regulator): ExTRI2; PMID 28270206
- CCL4 (C-C motif chemokine ligand 4): ExTRI2, CytReg (1 up, 1 down); PMID 18375036, 29802738
- COL3A1 (collagen type III alpha 1 chain): ExTRI2; PMID 38056607
- CCL3 (C-C motif chemokine ligand 3): ExTRI2, CytReg (0 up, 2 down); PMID 18375036
- KRT4 (keratin 4): ExTRI2; PMID 31090196
- CDX2 (caudal type homeobox 2): ExTRI2; PMID 31090196
- SKOR1 (SKI family transcriptional corepressor 1): ExTRI2; PMID 30111810
- FBXW7 (F-box and WD repeat domain containing 7): ExTRI2; PMID 33473327
- HAVCR1 (hepatitis A virus cellular receptor 1): ExTRI2; PMID 29592525
- CCNA2 (cyclin A2): ExTRI2; PMID 28270206
- PIWIL1 (piwi like RNA-mediated gene silencing 1): ExTRI2; PMID 32819319
- TGFBR2 (transforming growth factor beta receptor 2): NTNU Curated; PMID 22028617
- MIR425 (microRNA 425): ExTRI2; PMID 32552939
- HOXB13 (homeobox B13): ExTRI2 (1 up, 1 down); PMID 32681068, 32553107, 30560549
- KLF4 (KLF transcription factor 4): ExTRI2; PMID 32819319
- AKT1 (AKT serine/threonine kinase 1): ExTRI2; PMID 26597775
- BMI1 (BMI1 proto-oncogene, polycomb ring finger): ExTRI2; PMID 32819319
- AR (androgen receptor): ExTRI2, TRRUST (0 up, 2 down); PMID 25158280
- SALL4 (spalt like transcription factor 4): ExTRI2; PMID 32819319
- FEN1 (flap structure-specific endonuclease 1): ExTRI2; PMID 35351858
- ETS1 (ETS proto-oncogene 1, transcription factor): ExTRI2; PMID 18692240
- CYBB (cytochrome b-245 beta chain): ExTRI2, NTNU Curated (0 up, 2 down); PMID 15681849
- POU5F1 (POU class 5 homeobox 1): ExTRI2, NTNU Curated (0 up, 2 down); PMID 23451132, 32819319
- SLC52A3 (solute carrier family 52 member 3): ExTRI2 (1 up, 1 down); PMID 32888389
- DCTN6 (dynactin subunit 6): ExTRI2; PMID 27333032

Targets with no sign in the literature, given a positive sign by the database's default rules (35):
- APCDD1 (APC down-regulated 1): ExTRI2; PMID 30496486
- ASCL1 (achaete-scute family bHLH transcription factor 1): ExTRI2, GEREDB; PMID 20573694
- BCHE (butyrylcholinesterase): ExTRI2; PMID 30560549
- BTBD9 (BTB domain containing 9): ExTRI2; PMID 34268480
- CCND3 (cyclin D3): ExTRI2; PMID 20237320
- DCN (decorin): ExTRI2; PMID 32553107
- DLK1 (delta like non-canonical Notch ligand 1): ExTRI2; PMID 18375036
- DNM3 (dynamin 3): ExTRI2; PMID 22972982
- FLI1 (Fli-1 proto-oncogene, ETS transcription factor): ExTRI2; PMID 29358086
- GJB2 (gap junction protein beta 2): ExTRI2; PMID 35805969
- GNRH1 (gonadotropin releasing hormone 1): ExTRI2; PMID 15138251
- GSTM1 (glutathione S-transferase mu 1): ExTRI2; PMID 16507773
- HLF (HLF transcription factor, PAR bZIP family member): ExTRI2; PMID 25740828
- HOXB1 (homeobox B1): ExTRI2; PMID 15654074
- HOXB2 (homeobox B2): ExTRI2; PMID 19473990
- ITGA9 (integrin subunit alpha 9): TRRUST; PMID 23139255
- ITGB3 (integrin subunit beta 3): ExTRI2; PMID 18408019
- KAT2B (lysine acetyltransferase 2B): ExTRI2; PMID 32197234
- KLK3 (kallikrein related peptidase 3): ExTRI2; PMID 25158280
- MEIS2 (Meis homeobox 2): ExTRI2; PMID 8950991
- MEIS3 (Meis homeobox 3): ExTRI2; PMID 8950991
- MIR708 (microRNA 708): ExTRI2; PMID 31768018
- MSTN (myostatin): ExTRI2; PMID 28956216
- MYOG (myogenin): ExTRI2; PMID 17562853
- NPPB (natriuretic peptide B): ExTRI2; PMID 35875660
- PHOX2B (paired like homeobox 2B): ExTRI2; PMID 25882494
- PLA2G4A (phospholipase A2 group IVA): ExTRI2; PMID 34502319
- POPDC2 (popeye domain cAMP effector 2): ExTRI2; PMID 26411676
- RGS1 (regulator of G protein signaling 1): ExTRI2; PMID 18375036
- RNF6 (ring finger protein 6): ExTRI2; PMID 26971355
- SCUBE1 (signal peptide, CUB domain and EGF like domain containing 1): ExTRI2; PMID 36005562
- SMC4 (structural maintenance of chromosomes 4): ExTRI2; PMID 35468619
- TNFSF10 (TNF superfamily member 10): ExTRI2; PMID 30560549
- WNT5A (Wnt family member 5A): ExTRI2; PMID 34032267
- ZIC3 (Zic family zinc finger 3): NTNU Curated; PMID 16631621
